Reaction: Pyruvate + NADH + H+ + L-Histidine nicotianamine <-> NAD+ + H2O + Yersinopine (SABIO-RK)

Yersinia pestis: With NAD(+) or NADP(+) as acceptor (EC 1.5.1), y2835 (Q8CKU7). Source: Staphylopine, pseudopaline, and yersinopine dehydrogenases: A structural and kinetic analysis of a new functional class of opine dehydrogenase (PMID 29618515).
  H+ + NADH + Pyruvate + L-Histidine nicotianamine => Yersinopine + H2O + NAD+; rate law Michaelis-Menten; recombinant; 22 °C; kcat 0.013 ± 0.004 s^-1, concentration(NADH) 0.0006 M, concentration(unknown compound) 2e-06 M, concentration(Pyruvate) 0.002 M